Pathway figure: Structure and function of ARNAX
Paper: Toll-Like Receptor 3 Signal in Dendritic Cells Benefits Cancer Immunotherapy. Misako Matsumoto, et al. Front Immunol. 2017;8:1897. PMC5742578, Figure 1
Text mining of the figure suggests these Homo sapiens genes: IRF3, TLR3, TICAM1, MAVS

Caption: Structure and function of ARNAX. (A) Structure and signaling pathway of ARNAX. ARNAX activates endosomal toll-like receptor 3 (TLR3), but not cytoplasmic MDA5/RIG-I. The TLR3–TICAM-1–IRF3–IFN-β signaling axis is indispensable in dendritic cells (DCs) for ARNAX-mediated cytotoxic T lymphocyte (CTL) induction. (B) ARNAX therapy enhances antitumor responses in conjunction with PD-1/PD-L1 blockade. Tumors are self-originating and essentially lack adjuvant. In the absence of adjuvant, DCs remain immature state (immature DC) and fail to induce tumor-associated antigen (TAA)-specific CTLs (upper left panel). ARNAX activates TLR3 in DCs to induce maturation and cross-priming of TAA-specific CTLs in lymphoid tissues (priming phase) (lower left panel). PD-1/PD-L1 blockade potentiates ARNAX-mediated CTL induction in the priming phase and reinvigorates tumor infiltrating CTLs in the effector phase (right panel).
